ZCL-082
Homo sapiens, Comparative Toxicogenomics Database, MeSH C000721092

ZCL-082 results in increased cleavage of protein:
- CASP3, PARP1 (PMID 34861246)

ZCL-082 results in increased expression of protein:
- PCNA (PMID 34861246)

ZCL-082 results in increased stability of protein:
- RPS6KA1 (PMID 34861246)

Interactions in context:
- ZCL-082 inhibits the reaction [TNF protein results in increased expression of BCL2 mRNA] (PMID 34861246)
- ZCL-082 inhibits the reaction [TNF protein results in increased expression of BCL2 protein] (PMID 34861246)
- ZCL-082 inhibits the reaction [TNF protein results in increased expression of BCL2L1 mRNA] (PMID 34861246)
- venetoclax promotes the reaction [ZCL-082 results in increased cleavage of CASP3 protein] (PMID 34861246)
- ZCL-082 promotes the reaction [venetoclax results in increased cleavage of CASP3 protein] (PMID 34861246)
- ZCL-082 inhibits the reaction [TNF protein results in increased expression of CCND2 mRNA] (PMID 34861246)
- ZCL-082 inhibits the reaction [TNF protein promotes the reaction [RELA protein binds to EP300 protein]] (PMID 34861246)
- ZCL-082 inhibits the reaction [TNF protein results in increased expression of ICAM1 mRNA] (PMID 34861246)
- ZCL-082 inhibits the reaction [TNF protein results in increased expression of MYC mRNA] (PMID 34861246)
- ZCL-082 inhibits the reaction [TNF protein results in increased expression of MYC protein] (PMID 34861246)
- ZCL-082 inhibits the reaction [TNF protein results in increased expression of NFKBIA mRNA] (PMID 34861246)
- venetoclax promotes the reaction [ZCL-082 results in increased cleavage of PARP1 protein] (PMID 34861246)
- ZCL-082 promotes the reaction [venetoclax results in increased cleavage of PARP1 protein] (PMID 34861246)
- ZCL-082 inhibits the reaction [RPS6KA1 protein results in increased phosphorylation of RELA protein] (PMID 34861246)
- ZCL-082 inhibits the reaction [TNF protein results in decreased phosphorylation of RELA protein] (PMID 34861246)
- ZCL-082 inhibits the reaction [TNF protein results in increased phosphorylation of RELA protein] (PMID 34861246)
- ZCL-082 inhibits the reaction [TNF protein results in decreased phosphorylation of YBX1 protein] (PMID 34861246)

Effects on cell and tissue processes:
- benzyloxycarbonylvalyl-alanyl-aspartyl fluoromethyl ketone inhibits the reaction [ZCL-082 results in increased apoptotic process], in Lymphocytes, Cell Line, Tumor (PMID 34861246)
- RELA protein mutant form inhibits the reaction [ZCL-082 results in increased apoptotic process], in Lymphocytes, Cell Line, Tumor (PMID 34861246)
- venetoclax promotes the reaction [ZCL-082 results in increased apoptotic process], in Lymphocytes, Cell Line, Tumor (PMID 34861246)
- ZCL-082 promotes the reaction [venetoclax results in increased apoptotic process], in Lymphocytes, Cell Line, Tumor (PMID 34861246)
- ZCL-082 results in increased apoptotic process, in Lymphocytes, Cell Line, Tumor (PMID 34861246)
- RELA protein mutant form inhibits the reaction [ZCL-082 results in decreased cellular metabolic process], in Lymphocytes, Cell Line, Tumor (PMID 34861246)
- RPS6KA1 protein inhibits the reaction [ZCL-082 results in decreased cellular metabolic process], in Lymphocytes, Cell Line, Tumor (PMID 34861246)
- ZCL-082 results in decreased cellular metabolic process, in Lymphocytes, Cell Line, Tumor (PMID 34861246)
- ZCL-082 inhibits the reaction [[TNF protein results in increased lysine-acetylated histone binding] which binds to BCL2L1 promoter], in Lymphocytes, Cell Line, Tumor (PMID 34861246)
- ZCL-082 inhibits the reaction [[TNF protein results in increased lysine-acetylated histone binding] which binds to BCL2 promoter], in Lymphocytes, Cell Line, Tumor (PMID 34861246)
- ZCL-082 inhibits the reaction [[TNF protein results in increased lysine-acetylated histone binding] which binds to MYC promoter], in Lymphocytes, Cell Line, Tumor (PMID 34861246)
- ZCL-082 inhibits the reaction [[TNF protein results in increased lysine-acetylated histone binding] which binds to NFKBIA promoter], in Lymphocytes, Cell Line, Tumor (PMID 34861246)
- ZCL-082 results in increased regulation of mitochondrial membrane potential, in Lymphocytes, Cell Line, Tumor (PMID 34861246)
